One subsystem of iECH74115_1262, a genome-scale metabolic model of Escherichia coli O157:H7 str. EC4115: 15 reactions and 10 genes.

reaction | equation | compartment | EC | gene rule | PMID
Murein polymerizing transglycosylase | 2 Undecaprenyl-diphospho-N-acetylmuramoyl-(N-acetylglucosamine)-L-ala-D-glu-meso-2,6-diaminopimeloyl-D-ala-D-ala [cytosol] → 2 H+ [cytosol] + Two linked disacharide pentapeptide murein units (uncrosslinked, middle of chain) [periplasm] + 2 Undecaprenyl diphosphate [cytosol] | several | - | (mrcA and mviN) or (mrcB and mviN) or (mviN and pbpC) | -
Murein crosslinking transpeptidase 1A:(A2pm->D-ala) (periplasm) | Two linked disacharide pentapeptide murein units (uncrosslinked, middle of chain) → D-Alanine + Two disacharide linked murein units, pentapeptide crosslinked tetrapeptide (A2pm->D-ala) (middle of chain) | periplasm | - | ftsI or mrdA or mrcB or mrcA | -
Murein D,D-carboxypeptidase (murein5px4p) (periplasm) | H2O + Two disacharide linked murein units, pentapeptide crosslinked tetrapeptide (A2pm->D-ala) (middle of chain) → D-Alanine + Two disacharide linked murein units, tetrapeptide corsslinked tetrapeptide (A2pm->D-ala) (middle of chain) | periplasm | 3.4.16.4 | dacA or dacB or dacC or dacD | -
Murein L,D-carboxypeptidase (murein5px4p) (periplasm) | H2O + Two disacharide linked murein units, pentapeptide crosslinked tetrapeptide (A2pm->D-ala) (middle of chain) → D-Alanyl-D-alanine + Two disacharide linked murein units, tripeptide crosslinked tetrapeptide (A2pm->D-ala) (middle of chain) | periplasm | 3.4.17.13 | - | -
Murein crosslinking transpeptidase 1B:(A2pm->A2pm) (periplasm) | Two linked disacharide pentapeptide murein units (uncrosslinked, middle of chain) → D-Alanyl-D-alanine + Two disacharide linked murein units, pentapeptide corsslinked tripeptide (A2pm->A2pm) (middle of chain) | periplasm | - | mrcB or mrcA | -
Murein L,D-carboxypeptidase (murein5px3p) (periplasm) | H2O + Two disacharide linked murein units, pentapeptide corsslinked tripeptide (A2pm->A2pm) (middle of chain) → D-Alanyl-D-alanine + Two disacharide linked murein units, tripeptide crosslinked tripeptide (A2pm->A2pm) (middle of chain) | periplasm | 3.4.17.13 | - | -
Murein D,D-carboxypeptidase (murein5p5p) (periplasm) | H2O + Two linked disacharide pentapeptide murein units (uncrosslinked, middle of chain) → D-Alanine + Two linked disacharide pentapeptide and tetrapeptide murein units (uncrosslinked, middle of chain) | periplasm | 3.4.16.4 | dacA or dacB or dacC or dacD | -
Murein D,D-carboxypeptidase (murein5p4p) (periplasm) | H2O + Two linked disacharide pentapeptide and tetrapeptide murein units (uncrosslinked, middle of chain) → D-Alanine + Two linked disacharide tetrapeptide murein units (uncrosslinked, middle of chain) | periplasm | 3.4.16.4 | dacA or dacB or dacC or dacD | -
Murein L,D-carboxypeptidase (murein4p4p) (periplasm) | H2O + Two linked disacharide tetrapeptide murein units (uncrosslinked, middle of chain) → D-Alanine + Two linked disacharide tetrapeptide and tripeptide murein units (uncrosslinked, middle of chain) | periplasm | 3.4.17.13 | - | -
Murein L,D-carboxypeptidase (murein4p3p) (periplasm) | H2O + Two linked disacharide tetrapeptide and tripeptide murein units (uncrosslinked, middle of chain) → D-Alanine + Two linked disacharide tripeptide murein units (uncrosslinked, middle of chain) | periplasm | 3.4.17.13 | - | -
Murein L,D-carboxypeptidase (murein5p5p) (periplasm) | H2O + Two linked disacharide pentapeptide murein units (uncrosslinked, middle of chain) → D-Alanyl-D-alanine + Two linked disacharide pentapeptide and tripeptide murein units (uncrosslinked, middle of chain) | periplasm | 3.4.17.13 | - | -
Murein D,D-carboxypeptidase (murein5p3p) (periplasm) | H2O + Two linked disacharide pentapeptide and tripeptide murein units (uncrosslinked, middle of chain) → D-Alanine + Two linked disacharide tetrapeptide and tripeptide murein units (uncrosslinked, middle of chain) | periplasm | 3.4.16.4 | dacA or dacB or dacC or dacD | -
Murein polymerizing transglycosylase 2 (three linked units) | Two linked disacharide pentapeptide murein units (uncrosslinked, middle of chain) [periplasm] + Undecaprenyl-diphospho-N-acetylmuramoyl-(N-acetylglucosamine)-L-ala-D-glu-meso-2,6-diaminopimeloyl-D-ala-D-ala [cytosol] → H+ [cytosol] + Three linked disacharide pentapeptide murein units (uncrosslinked, middle of chain) [periplasm] + Undecaprenyl diphosphate [cytosol] | several | - | (mrcA and mviN) or (mrcB and mviN) or (mviN and pbpC) | -
Murein crosslinking transpeptidase 1A:(A2pm->D-ala) (periplasm) | Three linked disacharide pentapeptide murein units (uncrosslinked, middle of chain) → 2 D-Alanine + Three disacharide linked murein units (pentapeptide crosslinked tetrapeptide (A2pm->D-ala) tetrapeptide corsslinked tetrapeptide (A2pm->D-ala)) (middle of chain) | periplasm | - | ftsI or mrdA or mrcA or mrcB | -
Murein D,D-carboxypeptidase (murein5px4px4p) (periplasm) | H2O + Three disacharide linked murein units (pentapeptide crosslinked tetrapeptide (A2pm->D-ala) tetrapeptide corsslinked tetrapeptide (A2pm->D-ala)) (middle of chain) → D-Alanine + Three disacharide linked murein units (tetrapeptide crosslinked tetrapeptide (A2pm->D-ala) & tetrapeptide corsslinked tetrapeptide (A2pm->D-ala)) (middle of chain) | periplasm | 3.4.16.4 | dacA or dacB or dacC or dacD | -

Genes: ftsI, mrdA, mrcB, mrcA, dacA, dacB, dacC, dacD, mviN, pbpC

Subsystem: Murein Biosynthesis